Left side:
- 4-hydroxybenzoate: CHEBI:17879; formula C7H5O3, charge -1; SMILES O=C([O-])c1ccc(O)cc1
- ATP [ATP(4−)]: CHEBI:30616; formula C10H12N5O13P3, charge -4; SMILES Nc1ncnc2c1ncn2[C@@H]1O[C@H](COP(=O)([O-])OP(=O)([O-])OP(=O)([O-])[O-])[C@@H](O)[C@H]1O
- H(+) [hydron]: CHEBI:15378; formula H, charge 1; SMILES [H+]
Right side:
- 4-hydroxybenzoyl-5'-AMP [4-hydroxybenzoyl-AMP(1−)]: CHEBI:86435; formula C17H17N5O9P, charge -1; SMILES Nc1ncnc2c1ncn2[C@@H]1O[C@H](COP(=O)([O-])OC(=O)c2ccc(O)cc2)[C@@H](O)[C@H]1O
- diphosphate [diphosphate(3−)]: CHEBI:33019; formula HO7P2, charge -3; SMILES O=P([O-])([O-])OP(=O)([O-])O
Reaction SMILES (left to right): O=C([O-])C1=CC=C(O)C=C1.NC1=NC=NC2=C1N=CN2[C@@H]1O[C@H](COP(=O)([O-])OP(=O)([O-])OP(=O)([O-])[O-])[C@@H](O)[C@H]1O.[H+]>>NC1=NC=NC2=C1/N=C\N2[C@@H]1O[C@H](COP(=O)([O-])OC(=O)C2=CC=C(O)C=C2)[C@@H](O)[C@H]1O.O=P([O-])([O-])OP(=O)([O-])O
Status: approved, chemically balanced.

Enzymes curated in Swiss-Prot (1 proteins, 1 organisms):
- Mycobacterium tuberculosis (strain ATCC 25618 / H37Rv): fadD22, p-hydroxybenzoic acid--AMP ligase FadD22 (P9WQ61; physiological direction left-to-right; experimental; PMID:20553505)

Literature: PMID:25561717, PMID:20553505

These participants make up RHEA:46692: 4-hydroxybenzoate + ATP + H(+) = 4-hydroxybenzoyl-5'-AMP + diphosphate
Cross-references: KEGG R11608
Comment: RHEA:46692 part of RHEA:54696
